pathway: Glutathione metabolism

ModelSEED model template for Gram-positive bacteria, version 7. Each reaction is followed by the functional roles that bring it into a model.

NADP + 2 GSH <=> NADPH + H+ + Oxidized glutathione (rxn00086; conditional)
  requires: Glutathione reductase (EC 1.8.1.7)
CoA + H+ + Oxidized glutathione <=> GSH + CoA-glutathione (rxn00824; conditional)
O2 + 2 GSH => H2O2 + Oxidized glutathione (rxn00090; conditional)
H2O + Oxidized glutathione + Pyrimidodiazepine <=> 2 GSH + 6-Pyruvoyltetrahydropterin (rxn02800; conditional)
  requires: trimethylamine dehydrogenase (EC 1.5.8.2)
NADP + Isocitrate <=> NADPH + CO2 + 2-Oxoglutarate (rxn00198; conditional)
H2O2 + 2 GSH => 2 H2O + Oxidized glutathione (rxn00205; conditional)
  requires: Glutathione peroxidase (EC 1.11.1.9) OR Glutathione peroxidase family protein
Oxidized glutathione + Protein dithiol <=> 2 GSH + Protein disulfide (rxn06527; conditional)
H2O + GSH <=> L-Glutamate + Cys-Gly (rxn00350; conditional)
  requires: Gamma-glutamyltranspeptidase (EC 2.3.2.2)
ATP + L-Glutamate + L-Cysteine => ADP + Phosphate + H+ + gamma-Glutamylcysteine (rxn00646; conditional)
  requires: Glutamate--cysteine ligase (EC 6.3.2.2) OR Glutathione biosynthesis bifunctional protein gshF (EC 6.3.2.2)(EC 6.3.2.3) OR Glutamate--cysteine ligase (EC 6.3.2.2), divergent, of Alpha- and Beta-proteobacteria type OR Glutamate--cysteine ligase archaeal (EC 6.3.2.2)
ATP + Glycine + gamma-Glutamylcysteine => ADP + Phosphate + GSH + H+ (rxn00351; conditional)
  requires: Glutathione biosynthesis bifunctional protein gshF (EC 6.3.2.2)(EC 6.3.2.3) OR Predicted alternative glutathione synthetase (EC 6.3.2.3) OR Glutathione synthetase (EC 6.3.2.3)
2 GSH + Cystine <=> Oxidized glutathione + 2 Cysteine (rxn00822; conditional)
2 GSH + H2S2O3 <=> H+ + Sulfite + Oxidized glutathione + H2S (rxn06060; conditional)
ATP + GSH + Spermine => ADP + Phosphate + H+ + Glutathionylspermine (rxn12042; conditional)
ATP + GSH + Glutathionylspermine => ADP + Phosphate + H+ + Bis(glutathionyl)spermine (rxn12043; conditional)
NADP + Bis(glutathionyl)spermine <=> NADPH + H+ + Bis(glutathionyl)spermine disulfide (rxn12046; conditional)
S-Adenosylmethioninamine + Cadaverine <=> H+ + 5-Methylthioadenosine + Aminopropylcadaverine (rxn12049; conditional)
ATP + GSH + Aminopropylcadaverine => ADP + Phosphate + H+ + Glutathionylaminopropylcadaverine (rxn12044; conditional)
ATP + GSH + Glutathionylaminopropylcadaverine => ADP + Phosphate + H+ + Homotrypanothione (rxn12045; conditional)
H2O + Homotrypanothione <=> GSH + Glutathionylaminopropylcadaverine (rxn12041; conditional)
2 H2O + ATP + 5-Oxoproline => ADP + Phosphate + L-Glutamate + H+ (rxn00186; conditional)
  requires: 5-oxoprolinase (EC 3.5.2.9) OR 5-oxoprolinase (EC 3.5.2.9), HyuB-like domain OR 5-oxoprolinase (EC 3.5.2.9), HyuA-like domain
H2O + Cys-Gly <=> Glycine + L-Cysteine (rxn00650; conditional)
  requires: Cytosol aminopeptidase PepA (EC 3.4.11.1) OR Aminopeptidase YpdF (MP-, MA-, MS-, AP-, NP- specific) OR Peptidase B (EC 3.4.11.23) OR clostridial aminopeptidase (EC 3.4.11.13) OR PepB aminopeptidase (EC 3.4.11.23) OR Aminopeptidase OR cytosol nonspecific dipeptidase (EC 3.4.13.18) OR Aminopeptidase PepA-related protein OR Aminopeptidase N
ATP + GSH + Spermidine => ADP + Phosphate + H+ + Glutathionylspermidine (rxn01403; conditional)
  requires: Glutathionylspermidine synthase (EC 6.3.1.8) / Glutathionylspermidine amidohydrolase (EC 3.5.1.78) OR Glutathionylspermidine synthase (EC 6.3.1.8)
H2O + Glutathionylspermidine <=> GSH + Spermidine (rxn01404; conditional)
  requires: Glutathionylspermidine synthase (EC 6.3.1.8) / Glutathionylspermidine amidohydrolase (EC 3.5.1.78) OR Glutathionylspermidine amidohydrolase (EC 3.5.1.78)
NADP + 2 gamma-Glutamylcysteine <=> NADPH + H+ + Bis-gamma-glutamylcystine (rxn01980; conditional)
gamma-Glutamylcysteine => L-Cysteine + 5-Oxoproline (rxn01981; conditional)
  requires: Gamma-glutamyl cyclotransferase (EC 2.3.2.4)
NADP + TSH <=> NADPH + H+ + TSST (rxn02705; conditional)
H2O + TSST + 2'-Deoxyribonucleoside diphosphate <=> TSH + Ribonucleoside diphosphate (rxn12054; conditional)
H2O + TSH <=> GSH + Glutathionylspermidine (rxn12040; conditional)
ATP + GSH + Glutathionylspermidine => ADP + Phosphate + H+ + TSH (rxn02706; conditional)
Dehydroascorbate + TSH <=> L-Ascorbate + TSST (rxn12048; gapfilling)
NADP + Homotrypanothione <=> NADPH + H+ + Homotrypanothione disulfide (rxn12047; conditional)